GAD2: pathway-derived functional interactions
Reactome functional interaction network. Organism: Homo sapiens.

- GAD2 acts on [catalysis, same complex, shared input] CPLX1, RIMS1, SNAP25, STX1A, STXBP1.
- GAD2 is functionally linked, without direction, to [same complex] DNAJC5, GAD1, HSPA8, RAB3A, SLC32A1, SYT1, VAMP2.